Organism: Rattus norvegicus
Source: CORUM 5.0

Subunits:
Kcnj10
Snta1

Complex: Kir4.1-alpha-1-syntrophin complex